SynGO synapse annotation of Adrb1
GO-CAM causal activity model. Organism: Mus musculus.
Rationale: Beta1-Adrenergic receptors (ARs) are G-Protein coupled receptors that bind epinephrine and norepinephrine. In CA3-CA1 Schaffer collateral synapses of the hippocampus, beta1-ARs are selectively involved in the generation of late-LTP in a PKA-dependant manner and via activation of ERK. To induce robust LTP, a protocol was chosen in which prolonged (3min) 5Hz stimulation is paired with beta-AR activation by application of 1 uM Iso (Fig. 2A). The induction of this form of LTP is dependent on beta1-AR activation since it is abolished in beta1-KO and beta1/beta2-DKO mice (Fig.2C), but not in beta2-KO mice (Fig. 2D). Basal synaptic transmission in beta1-KO mice is normal (Fig. 2E) indicating a selective effect during LTP generation. This form of LTP is further dependent on PKA since LTP is reduced in the presence of the PKA-inhibitor KT5720 (Fig. 3A) and depends on activation of ERK, since inhibition of ERK by the use of MEK inhibitors (e.g. U0126; Fig. 3B) also reduces LTP. MEK inhibitors did not change fEPSP slopes (Fig. 4D), indicating that beta-AR activation by Iso does not transiently enhance presynaptic synaptic transmission. In contrast, during the 5 Hz stimulation, postsynaptic CA1 neurons are known to generate AP firing patterns and application of Iso during the tetanus increases the number of postsynaptic spikes (Fig. 5A, B, E). These findings indicate that beta1-AR activation enhances LTP generation via postsynaptic signaling pathways that enhance neuronal excitability. 17/8/2017 Pim - The effect on "neuronal excitability" is translated into the term 'regulation of postsynaptic membrane potential'.. Experimental description: C57b6 mice (Jackson) of either sex, aged 7-18 weeks, were used.
Gene products: Adrb1

Annotated activities:
1. G protein-coupled neurotransmitter receptor activity, enabled by Adrb1 [field potential recording, knockout, pharmacological assay: PMID 10595521]
   occurs in: Schaffer collateral - CA1 synapse [PMID 10595521]